# References for The Mitochondrial Carrier (MC) Family (TC 2.A.29) (part 1 of 2)

and Palmieri F. (2013). The mitochondrial transporter family SLC25: identification, properties and physiopathology. Mol Aspects Med. 34(2-3):465-84.
Agrimi, G., A. Russo, C.L. Pierri, and F. Palmieri. (2012). The peroxisomal NAD+ carrier of Arabidopsis thaliana transports coenzyme A and its derivatives. J. Bioenerg. Biomembr. 44: 333-340.
Agrimi, G., A. Russo, P. Scarcia, and F. Palmieri. (2012). The human gene SLC25A17 encodes a peroxisomal transporter of coenzyme A, FAD and NAD+. Biochem. J. 443: 241-247.
Ahringer, J. (1995). Embryonic tissue differentiation in Caenorhabditis elegans requires dif-1, a gene homologous to mitochondrial solute carriers. EMBO J. 14: 2307-2316.
Amigo, I., J. Traba, M.M. González-Barroso, C.B. Rueda, M. Fernández, E. Rial, A. Sánchez, J. Satrústegui, and A. Del Arco. (2013). Glucagon regulation of oxidative phosphorylation requires an increase in matrix adenine nucleotide content through Ca2+ activation of the mitochondrial ATP-Mg/Pi carrier SCaMC-3. J. Biol. Chem. 288: 7791-7802.
Aquila, H., T.A. Link, and M. Klingenberg. (1987). Solute carriers involved in energy transfer of mitochondria form a homologous protein family. FEBS Lett. 212: 1-9.
Arco, A.D. and J. Satrústegui. (2005). New mitochondrial carriers: an overview. Cell Mol Life Sci 62: 2204-2227.
Ardalan, A., S. Sowlati-Hashjin, H. Oduwoye, S.O. Uwumarenogie, M. Karttunen, M.D. Smith, and M. Jelokhani-Niaraki. (2021). Biphasic Proton Transport Mechanism for Uncoupling Proteins. J Phys Chem B 125: 9130-9144.
Atkinson, N., D. Feike, L.C. Mackinder, M.T. Meyer, H. Griffiths, M.C. Jonikas, A.M. Smith, and A.J. McCormick. (2016). Introducing an algal carbon-concentrating mechanism into higher plants: location and incorporation of key components. Plant Biotechnol J 14: 1302-1315.
Azuma, M., Y. Kabe, C. Kuramori, M. Kondo, Y. Yamaguchi, and H. Handa. (2008). Adenine nucleotide translocator transports haem precursors into mitochondria. PLoS One 3: e3070.
Azzu V. and Brand MD. (2010). The on-off switches of the mitochondrial uncoupling proteins. Trends Biochem Sci. 35(5):298-307.
Babot, M., C. Blancard, L. Pelosi, G.J. Lauquin, and V. Trézéguet. (2012). The transmembrane prolines of the mitochondrial ADP/ATP carrier are involved in nucleotide binding and transport and its biogenesis. J. Biol. Chem. 287: 10368-10378.
Bafunno, V., T.A. Giancaspero, C. Brizio, D. Bufano, S. Passarella, E. Boles, ad M. Barile. (2004). Riboflavin uptake and FAD synthesis in Saccharomyces cerevisiae mitochondria. Involvement of the Flx1p carrier in FAD export. J. Biol. Chem. 279: 95-102.
Bamber, L., M. Harding, M. Monné, D.J. Slotboom, and E.R. Kunji. (2007). The yeast mitochondrial ADP/ATP carrier functions as a monomer in mitochondrial membranes. Proc. Natl. Acad. Sci. USA 104: 10830-10834.
Bamber, L., M. Harding, P.J. Butler, and E.R. Kunji. (2006). Yeast mitochondrial ADP/ATP carriers are monomeric in detergents. Proc. Natl. Acad. Sci. USA 103: 16224-16229.
Bartoš, L., A.K. Menon, and R. Vácha. (2024). Insertases scramble lipids: Molecular simulations of MTCH2. Structure 32: 505-510.e4.
Bassi, M.T., M. Manzoni, R. Bresciani, M.T. Pizzo, A. Della Monica, S. Barlati, E. Monti, and G. Borsani. (2005). Cellular expression and alternative splicing of SLC25A23, a member of the mitochondrial Ca2+-dependent solute carrier gene family. Gene 345: 173-182.
Bedhomme, M., M. Hoffmann, E.A. McCarthy, B. Gambonnet, R.G. Moran, F. Rebeille, and S. Ravanel. (2005). Folate metabolism in plants: an Arabidopsis homolog of the mammalian mitochondrial folate transporter mediates folate import into chloroplasts. J. Biol. Chem. 280: 34823-24831.
Berardi, M.J., W.M. Shih, S.C. Harrison, and J.J. Chou. (2011). Mitochondrial uncoupling protein 2 structure determined by NMR molecular fragment searching. Nature 476: 109-113.
Bernhardt, K., S. Wilkinson, A.P. Weber, and N. Linka. (2012). A peroxisomal carrier delivers NAD⁺ and contributes to optimal fatty acid degradation during storage oil mobilization. Plant J. 69: 1-13.
Bertholet, A.M. and Y. Kirichok. (2022). Mitochondrial H Leak and Thermogenesis. Annu. Rev. Physiol. 84: 381-407.
Bhoj EJ., Li M., Ahrens-Nicklas R., Pyle LC., Wang J., Zhang VW., Clarke C., Wong LJ., Sondheimer N., Ficicioglu C. and Yudkoff M. (201). Pathologic Variants of the Mitochondrial Phosphate Carrier SLC25A3: Two New Patients and Expansion of the Cardiomyopathy/Skeletal Myopathy Phenotype With and Without Lactic Acidosis. JIMD Rep. 19:59-66.
Blázquez-Moraleja, A., I. Sáenz-de-Santa María, M.D. Chiara, D. Álvarez-Fernández, I. García-Moreno, R. Prieto-Montero, V. Martínez-Martínez, I. López Arbeloa, and J.L. Chiara. (2019). Shedding light on the mitochondrial matrix through a functional membrane transporter. Chem Sci 11: 1052-1065.
Bouillaud, F., E. Couplan, C. Pecqueur, and D. Ricquier. (2001). Homologues of the uncoupling protein from brown adipose tissue (UCP1):UCP2, UCP3, BMCP1 and UCP4. Biochim. Biophys. Acta 1504: 107-119.
Bouvier, F., N. Linka, J.C. Isner, J. Mutterer, A.P. Weber, and B. Camara. (2006). Arabidopsis SAMT1 defines a plastid transporter regulating plastid biogenesis and plant development. Plant Cell. 18: 3088-3105.
Brüschweiler, S., Q. Yang, C. Run, and J.J. Chou. (2015). Substrate-modulated ADP/ATP-transporter dynamics revealed by NMR relaxation dispersion. Nat Struct Mol Biol 22: 636-641.
Buelna-Chontal, M., N. Pavón, F. Correa, L. Hernández-Esquivel, and E. Chávez. (2014). Titration of lysine residues on adenine nucleotide translocase by fluorescamine induces permeability transition. Cell Biol Int 38: 287-295.
Burke, S.K., A. Solania, D.W. Wolan, M.S. Cohen, T.E. Ryan, and R.T. Hepple. (2021). Mitochondrial Permeability Transition Causes Mitochondrial Reactive Oxygen Species- and Caspase 3-Dependent Atrophy of Single Adult Mouse Skeletal Muscle Fibers. Cells 10:.
Calvello, R., A. Cianciulli, and M.A. Panaro. (2018). Unusual structure and splicing pattern of the vertebrate mitochondrial solute carrier SLC25A3 gene. J Genet 97: 225-233.
Cappello, A.R., D.V. Miniero, R. Curcio, A. Ludovico, L. Daddabbo, I. Stipani, A.J. Robinson, E.R. Kunji, and F. Palmieri. (2007). Functional and structural role of amino acid residues in the odd-numbered transmembrane α-helices of the bovine mitochondrial oxoglutarate carrier. J. Mol. Biol. 369: 400-412.
Cappello, A.R., R. Curcio, D. Valeria Miniero, I. Stipani, A.J. Robinson, E.R. Kunji, and F. Palmieri. (2006). Functional and structural role of amino acid residues in the even-numbered transmembrane α-helices of the bovine mitochondrial oxoglutarate carrier. J. Mol. Biol. 363: 51-62.
Carrisi, C., M. Madeo, P. Morciano, V. Dolce, G. Cenci, A.R. Cappello, G. Mazzeo, D. Iacopetta, and L. Capobianco. (2008). Identification of the Drosophila melanogaster mitochondrial citrate carrier: bacterial expression, reconstitution, functional characterization and developmental distribution. J Biochem 144: 389-392.
Casimir, M., F.M. Lasorsa, B. Rubi, D. Caille, F. Palmieri, P. Meda, and P. Maechler. (2009). Mitochondrial glutamate carrier GC1 as a newly identified player in the control of glucose-stimulated insulin secretion. J. Biol. Chem. 284: 25004-25014.
Castegna, A., P. Scarcia, G. Agrimi, L. Palmieri, H. Rottensteiner, I. Spera, L. Germinario, and F. Palmieri. (2010). Identification and functional characterization of a novel mitochondrial carrier for citrate and oxoglutarate in Saccharomyces cerevisiae. J. Biol. Chem. 285: 17359-17370.
Cavalieri, R., M.K. Hazebroek, C.A. Cotrim, Y. Lee, E.R.S. Kunji, M. Jastroch, S. Keipert, and P.G. Crichton. (2022). Activating ligands of Uncoupling protein 1 identified by rapid membrane protein thermostability shift analysis. Mol Metab 62: 101526.
Cavero, S., A. Vozza, A. del Arco, L. Palmieri, A. Villa, E. Blanco, M.J. Runswick, J.E. Walker, S. Cerdán, F. Palmieri, and J. Satrústegui. (2003). Identification and metabolic role of the mitochondrial aspartate-glutamate transporter in Saccharomyces cerevisiae. Mol. Microbiol. 50: 1257-1269.
Chan, K.W., D.J. Slotboom, S. Cox, T.M. Embley, O. Fabre, M. van der Giezen, M. Harding, D.S. Horner, E.R. Kunji, G. León-Avila, and J. Tovar. (2005). A novel ADP/ATP transporter in the mitosome of the microaerophilic human parasite Entamoeba histolytica. Curr. Biol. 15: 737-742.
Chang, Y., J.F. Tsai, P.J. Chen, Y.T. Huang, and B.H. Liu. (2023). Thallium exposure interfered with heart development in embryonic zebrafish (Danio rerio): From phenotype to genotype. Sci Total Environ 878: 162901. [Epub: Ahead of Print]
Cheng, L., S. Zhang, F. Shang, Y. Ning, Z. Huang, R. He, J. Sun, and S. Dong. (2021). Emodin Improves Glucose and Lipid Metabolism Disorders in Obese Mice Activating Brown Adipose Tissue and Inducing Browning of White Adipose Tissue. Front Endocrinol (Lausanne) 12: 618037.
Clémençon, B., M. Babot, and V. Trézéguet. (2013). The mitochondrial ADP/ATP carrier (SLC25 family): pathological implications of its dysfunction. Mol Aspects Med 34: 485-493.
Correa, F., N. Pavón, M. Buelna-Chontal, N. Chiquete-Félix, L. Hernández-Esquivel, and E. Chávez. (2018). Calcium Induces Mitochondrial Oxidative Stress Because of its Binding to Adenine Nucleotide Translocase. Cell Biochem Biophys. [Epub: Ahead of Print]
Cui, Y., S. Zhao, J. Wang, X. Wang, B. Gao, Q. Fan, F. Sun, and B. Zhou. (2015). A novel mitochondrial carrier protein Mme1 acts as a yeast mitochondrial magnesium exporter. Biochim. Biophys. Acta. 1853: 724-732.
Cui, Y., S. Zhao, X. Wang, and B. Zhou. (2016). A novel Drosophila mitochondrial carrier protein acts as a Mg2+ exporter in fine-tuning mitochondrial Mg2+ homeostasis. Biochim. Biophys. Acta. 1863: 30-39.
de Macêdo, J.P., G. Schumann Burkard, M. Niemann, M.P. Barrett, H. Vial, P. Mäser, I. Roditi, A. Schneider, and P. Bütikofer. (2015). An Atypical Mitochondrial Carrier That Mediates Drug Action in Trypanosoma brucei. PLoS Pathog 11: e1004875.
De Marchi, U., C. Castelbou, and N. Demaurex. (2011). Uncoupling protein 3 (UCP3) modulates the activity of Sarco/endoplasmic reticulum Ca2+-ATPase (SERCA) by decreasing mitochondrial ATP production. J. Biol. Chem. 286: 32533-32541.
De Marcos Lousa, C., V. Trézéguet, C. David, V. Postis, B. Arnou, E. Pebay-Peyroula, G. Brandolin, and G.J. Lauquin. (2005). Valine 181 is critical for the nucleotide exchange activity of human mitochondrial ADP/ATP carriers in yeast. Biochemistry 44: 4342-4348.
Del Arco, A. (2005). Novel variants of human SCaMC-3, an isoform of the ATP-Mg/P(i) mitochondrial carrier, generated by alternative splicing from 3''-flanking transposable elements. Biochem. J. 389: 647-655.
del Arco, A. and J. Satrústegui. (1998). Molecular cloning of Aralar, a new member of the mitochondrial carrier subfamily that binds calcium and is present in human muscle and brain. J. Biol. Chem. 273: 23327-23334.
Dhir, A., S. Dhir, L.S. Borowski, L. Jimenez, M. Teitell, A. Rötig, Y.J. Crow, G.I. Rice, D. Duffy, C. Tamby, T. Nojima, A. Munnich, M. Schiff, C.R. de Almeida, J. Rehwinkel, A. Dziembowski, R.J. Szczesny, and N.J. Proudfoot. (2018). Mitochondrial double-stranded RNA triggers antiviral signalling in humans. Nature 560: 238-242.
Dierks, T., A. Salentin, and R. Krämer. (1990b). Pore-like and carrier-like properties of the mitochondrial aspartate/glutamate carrier after modification by SH-reagents: evidence for a preformed channel as a structural requirement of carrier-mediated transport. Biochim. Biophys. Acta 1028: 281-288.
Dierks, T., A. Salentin, C. Heberger, and R. Krämer. (1990a). The mitochondrial aspartate/glutamate and ADP/ATP carrier switch from obligate counterexchange to unidirectional transport after modification by SH-reagents. Biochim. Biophys. Acta 1028: 268-280.
Dolce, V., G. Fiermonte, M.J. Runswick, F. Palmieri, and J.E. Walker. (2001). The human mitochondrial deoxynucelotide carrier and its role in the toxicity of nucleoside antivirals. Proc. Natl. Acad. Sci. USA 98: 2284-2288.
Dolezal, P., M. Aili, J. Tong, J.H. Jiang, C.M. Marobbio, S.F. Lee, R. Schuelein, S. Belluzzo, E. Binova, A. Mousnier, G. Frankel, G. Giannuzzi, F. Palmieri, K. Gabriel, T. Naderer, E.L. Hartland, and T. Lithgow. (2012). Legionella pneumophila Secretes a Mitochondrial Carrier Protein during Infection. PLoS Pathog 8: e1002459.
Echtay, K.S., E. Winkler, and M. Klingenberg. (2000). Coenzyme Q is an obligatory cofactor for uncoupling protein function. Nature 408: 609-613.
Echtay, K.S., M. Bienengraeber, E. Winkler, and M. Klingenberg. (1998). In the uncoupling protein (UCP-1) His-214 is involved in the regulation of purine nucleoside triphosphate but not diphosphate binding. J. Biol. Chem. 273: 24368-24374.
Echtay, K.S., T.C. Esteves, J.L. Pakay, M.B. Jekabsons, A.J. Lambert, M. Portero-Otín, R. Pamplona, A. J. Vidal-Puig, S. Wang, S.J. Roebuck, and M.D. Brand. (2003). A signalling role for 4-hydroxy-2-nonenal in regulation of mitochondrial uncoupling. EMBO J. 22: 4103-4110.
Eisenhut, M., S. Planchais, C. Cabassa, A. Guivarc''h, A.M. Justin, L. Taconnat, J.P. Renou, M. Linka, D. Gagneul, S. Timm, H. Bauwe, P. Carol, and A.P. Weber. (2013). Arabidopsis A BOUT DE SOUFFLE is a putative mitochondrial transporter involved in photorespiratory metabolism and is required for meristem growth at ambient CO₂ levels. Plant J. 73: 836-849.
Engstová, H., M. Zácková, M. Růzicka, A. Meinhardt, J. Hanus, R. Krämer, and P. Jezek. (2001). Natural and azido fatty acids inhibit phosphate transport and activate fatty acid anion uniport mediated by the mitochondrial phosphate carrier. J. Biol. Chem. 276: 4683-4691.
Fedorenko, A., P.V. Lishko, and Y. Kirichok. (2012). Mechanism of Fatty-Acid-Dependent UCP1 Uncoupling in Brown Fat Mitochondria. Cell 151: 400-413.
Fernández, M., E. Fernández, and R. Rodicio. (1994). ACR1, a gene encoding a protein related to mitochondrial carriers, is essential for acetyl-CoA synthetase activity in Saccharomyces cerevisiae. Mol. Gen. Genet. 242: 727-735.
Fiermonte G., Paradies E., Todisco S., Marobbio CM. and Palmieri F. (2009). A novel member of solute carrier family 25 (SLC25A42) is a transporter of coenzyme A and adenosine 3',5'-diphosphate in human mitochondria. J Biol Chem. 284(27):18152-9.
Fiermonte, G., F. De Leonardis, S. Todisco, L. Palmieri, F.M. Lasorsa, and F. Palmieri. (2004). Identification of the mitochondrial ATP-Mg/Pi transporter. Bacterial expression, reconstitution, functional characterization, and tissue distribution. J. Biol. Chem. 279: 30722-30730.
Fiermonte, G., L. Palmieri, V. Dolce, F.M. Lasorsa, F. Palmieri, M.J. Runswick, and J.E. Walker. (1998). The sequence, bacterial expression, and functional reconstitution of the rat mitochondrial dicarboxylate transporter cloned via distant homologs in yeast and Caenorhabditis elegans. J. Biol. Chem. 273: 24754-24759.
Fiermonte, G., M.J. Runswick, J.E. Walker, and F. Palmieri. (1992). Sequence and pattern of expression of a bovine homologue of a human mitochondrial transport protein associated with Grave’s disease. DNA Seq. 3: 71-78.
Fiermonte, G., V. Dolce, L. Palmieri, M. Ventura, M.J. Runswick, F. Palmieri, and J.E. Walker. (2001). Identification of the human mitochondrial oxodicarboylate carrier. J. Biol. Chem. 276: 8225-8230.
Foury, F. and T. Roganti. (2002). Deletion of the mitochondrial carrier genes MRS3 and MRS4 suppresses mitochondrial iron accumulation in a yeast frataxin-deficient strain. J. Biol. Chem. 277: 24475-24483.
Froschauer, E.M., R.J. Schweyen, and G. Wiesenberger. (2009). The yeast mitochondrial carrier proteins Mrs3p/Mrs4p mediate iron transport across the inner mitochondrial membrane. Biochim. Biophys. Acta. 1788: 1044-1050.
Gabrielson, M., E. Reizer, O. Stål, and E. Tina. (2015). Mitochondrial regulation of cell cycle progression through SLC25A43. Biochem. Biophys. Res. Commun. [Epub: Ahead of Print]
Garlid, K.D., M. Jaburek, P. Jezek, and M. Varecha. (2000). How do uncoupling proteins uncouple? Biochim. Biophys. Acta 1459: 383-389.
Gaudry, M.J., A. Bundgaard, M. Kutschke, K. Ostatek, M.A.S. Dela Rosa, P.G. Crichton, J. Reznick, and M. Jastroch. (2025). Natural Mutation in Naked Mole-Rat UCP1 Refutes Importance of the Histidine Pair Motif for Proton Conductance and Thermogenesis. Acta Physiol (Oxf) 241: e70109.
Gigolashvili T., Geier M., Ashykhmina N., Frerigmann H., Wulfert S., Krueger S., Mugford SG., Kopriva S., Haferkamp I. and Flugge UI. (2012). The Arabidopsis thylakoid ADP/ATP carrier TAAC has an additional role in supplying plastidic phosphoadenosine 5'-phosphosulfate to the cytosol. Plant Cell. 24(10):4187-204.
Goldstein, O., M. Gana-Weisz, R. Attar, A. Bar-Shira, M. Lederkremer, T. Shiner, A. Thaler, A. Mirelman, N. Giladi, and A. Orr-Urtreger. (2021). The GBA-370Rec Parkinson''s disease risk haplotype harbors a potentially pathogenic variant in the mitochondrial gene SLC25A44. Mol Genet Metab 133: 109-112.
Gorgoglione, R., V. Porcelli, A. Santoro, L. Daddabbo, A. Vozza, M. Monné, M.A. Di Noia, L. Palmieri, G. Fiermonte, and F. Palmieri. (2019). The human uncoupling proteins 5 and 6 (UCP5/SLC25A14 and UCP6/SLC25A30) transport sulfur oxyanions, phosphate and dicarboxylates. Biochim. Biophys. Acta. Bioenerg 1860: 724-733.
Goyal, S. and X.A. Cambronne. (2023). Layered mechanisms regulating the human mitochondrial NAD+ transporter SLC25A51. Biochem Soc Trans 51: 1989-2004.
Grinberg, M., M. Schwarz, Y. Zaltsman, T. Eini, H. Niv, S. Pietrokovski, and A. Gross. (2005). Mitochondrial carrier homolog 2 is a target of tBID in cells signaled to die by tumor necrosis factor alpha. Mol. Cell. Biol. 25(11):4579-4590.
Gross, A. (2005). Mitochondrial carrier homolog 2: a clue to cracking the BCL-2 family riddle? J. Bioenerg. Biomembr. 37(3):113-119.
Guillen, C., A. Bartolome, R. Vila-Bedmar, A. García-Aguilar, A. Gomez-Hernandez, and M. Benito. (2013). Concerted expression of the thermogenic and bioenergetic mitochondrial protein machinery in brown adipose tissue. J. Cell. Biochem. 114: 2306-2313.
Guna, A., T.A. Stevens, A.J. Inglis, J.M. Replogle, T.K. Esantsi, G. Muthukumar, K.C.L. Shaffer, M.L. Wang, A.N. Pogson, J.J. Jones, B. Lomenick, T.F. Chou, J.S. Weissman, and R.M. Voorhees. (2022). MTCH2 is a mitochondrial outer membrane protein insertase. Science 378: 317-322.
Gutiérrez-Aguilar, M. and C.P. Baines. (2013). Physiological and pathological roles of mitochondrial SLC25 carriers. Biochem. J. 454: 371-386.
Haferkamp I., J.H. Hackstein, F.G. Voncken, G. Schmit, J. Tjaden. (2002). Functional integration of mitochondrial and hydrogenosomal ADP/ATP carriers in the Escherichia coli membrane reveals different biochemical characteristics for plants, mammals and anaerobic chytrids. Eur. J. Biochem. 269: 3172-3181.
Haferkamp, I. (2007). The diverse members of the mitochondrial carrier family in plants. FEBS Lett. 581: 2375-2379.
Haferkamp, I. and S. Schmitz-Esser. (2012). The plant mitochondrial carrier family: functional and evolutionary aspects. Front Plant Sci 3: 2.
Haferkamp, I., A.R. Fernie, and H.E. Neuhaus. (2011). Adenine nucleotide transport in plants: much more than a mitochondrial issue. Trends Plant Sci. 16: 507-515.
Haguenauer, A., S. Raimbault, S. Masscheleyn, M. del M. Gonzalez-Barroso, F. Criscuolo, J. Plamondon, J. Mirouxx, D. Ricquier, D. Richard, F. Bouillaud, and C. Pecqueur. (2005). A new renal mitochondrial carrier, KMCP1, is up-regulated during tubular cell regeneration and induction of antioxidant enzymes. J. Biol. Chem. 280: 22036-22043.
Hamel, P., Y. Saint-Georges, B. de Pinto, N. Lachacinski, N. Altamura, and G. Dujardin. (2004). Redundancy in the function of mitochondrial phosphate transport in Saccharomyces cerevisiae and Arabidopsis thaliana. Mol. Microbiol. 51: 307-317.
Heckmann, K., A. Iuso, J. Reunert, M. Grüneberg, A. Seelhöfer, S. Rust, G. Fiermonte, E. Paradies, C. Piazzolla, M. Mannil, and T. Marquardt. (2024). Expanding the genetic and clinical spectrum of SLC25A42-associated disorders and testing of pantothenic acid to improve CoA level in vitro. JIMD Rep 65: 417-425.
Heeney, M.M., S. Berhe, D.R. Campagna, J.H. Oved, P. Kurre, P.J. Shaw, J. Teo, M.A. Shanap, H.M. Hassab, B.E. Glader, S. Shah, A. Yoshimi, A. Ameri, J.H. Antin, J. Boudreaux, M. Briones, K.E. Dickerson, C.V. Fernandez, R. Farah, H. Hasle, S.B. Keel, T.S. Olson, J.M. Powers, M.J. Rose, A. Shimamura, S.S. Bottomley, and M.D. Fleming. (2021). SLC25A38 congenital sideroblastic anemia: Phenotypes and genotypes of 31 individuals from 24 families, including 11 novel mutations, and a review of the literature. Hum Mutat 42: 1367-1383.
Hoang T., Matovic T., Parker J., Smith MD. and Jelokhani-Niaraki M. (2015). Role of positively charged residues of the second transmembrane domain in the ion transport activity and conformation of human uncoupling protein-2. Biochemistry. 54(14):2303-13.
Hoang, T., M. Kuljanin, M.D. Smith, and M. Jelokhani-Niaraki. (2015). A biophysical study on molecular physiology of the uncoupling proteins of the central nervous system. Biosci Rep 35:.
Hoang, T., M.D. Smith, and M. Jelokhani-Niaraki. (2012). Toward understanding the mechanism of ion transport activity of neuronal uncoupling proteins UCP2, UCP4, and UCP5. Biochemistry 51: 4004-4014.
Hoffman, N.E., H.C. Chandramoorthy, S. Shanmughapriya, X.Q. Zhang, S. Vallem, P.J. Doonan, K. Malliankaraman, S. Guo, S. Rajan, J.W. Elrod, W.J. Koch, J.Y. Cheung, and M. Madesh. (2014). SLC25A23 augments mitochondrial Ca²⁺ uptake, interacts with MCU, and induces oxidative stress-mediated cell death. Mol. Biol. Cell 25: 936-947.
Hoyos, M.E., L. Palmieri, T. Wertin, R. Arrigoni, J.C. Polacco, and F. Palmieri. (2003). Identification of a mitochondrial transporter for basic amino acids in Arabidopsis thaliana by functional reconstitution into liposomes and complementation in yeast. Plant J. 33: 1027-1035.
Hu, K., Y. Lai, J. Zhou, C. Hu, S. Guo, H. Zhang, G. Wang, Q. Zhang, X. Gao, Z. Wang, Y. Liu, Q. Feng, H. Yi, Y. Peng, Y. Zhang, X. Wu, H. Cai, and J. Shi. (2025). Aberrant activation of adenine nucleotide translocase 3 promotes progression and chemoresistance in multiple myeloma dependent on PINK1 transport. Int J Biol Sci 21: 233-250.
Iacopetta D., Carrisi C., De Filippis G., Calcagnile VM., Cappello AR., Chimento A., Curcio R., Santoro A., Vozza A., Dolce V., Palmieri F. and Capobianco L. (2010). The biochemical properties of the mitochondrial thiamine pyrophosphate carrier from Drosophila melanogaster. FEBS J. 277(5):1172-81.
Indiveri, C., V. Iacobazzi, A. Tonazzi, N. Giangregorio, V. Infantino, P. Convertini, L. Console, and F. Palmieri. (2011). The mitochondrial carnitine/acylcarnitine carrier: function, structure and physiopathology. Mol Aspects Med 32: 223-233.
Indiveri, C., V. Iacobazzi, N. Giangregorio, and F. Palmieri. (1997). The mitochondria carnitine carrier protein: cDNA cloning, primary structure and comparison with other mitochondrial transport proteins. Biochem. J. 321: 713-719.
Ishii, Y., O. Muta, T. Teshima, N. Hirasima, M. Odaka, T. Fushimi, Y. Fujii, and N. Osakabe. (2021). Repeated Oral Administration of Flavan-3-ols Induces Browning in Mice Adipose Tissues through Sympathetic Nerve Activation. Nutrients 13:.
Ito, K., K. Matsukawa, and Y. Kato. (2006). Functional analysis of skunk cabbage SfUCPB, a unique uncoupling protein lacking the fifth transmembrane domain, in yeast cells. Biochem. Biophys. Res. Commun. 349: 383-390.
Jaburek, M., M. Varecha, R. Gimeno, M. Dembski, P. Jezek, M. Zhang, P. Burn, L. Tartaglia, and K. Garlid. (1999). Transport function and regulation of mitochondrial uncoupling proteins 2 and 3. J. Biol. Chem. 274: 26003-26007.
Ji, Y., S. Wang, Y. Cheng, L. Fang, J. Zhao, L. Gao, and C. Xu. (2021). Identification and characterization of novel compound variants in SLC25A26 associated with combined oxidative phosphorylation deficiency 28. Gene 804: 145891.
Jiang, Z. (2024). SLC25A19 is required for NADH homeostasis and mitochondrial respiration. Free Radic Biol Med 222: 317-330. [Epub: Ahead of Print]
Johnson, E.T., R. Lyon, D. Zaitlin, A.B. Khan, and M.A. Jairajpuri. (2023). A comparison of transporter gene expression in three species of Peronospora plant pathogens during host infection. PLoS One 18: e0285685.
Jones, S.A., P. Gogoi, J.J. Ruprecht, M.S. King, Y. Lee, T. Zögg, E. Pardon, D. Chand, S. Steimle, D.M. Copeman, C.A. Cotrim, J. Steyaert, P.G. Crichton, V. Moiseenkova-Bell, and E.R.S. Kunji. (2023). Structural basis of purine nucleotide inhibition of human uncoupling protein 1. Sci Adv 9: eadh4251.
Kabe, Y., M. Ohmori, K. Shinouchi, Y. Tsuboi, S. Hirao, M. Azuma, H. Watanabe, I. Okura, and H. Handa. (2006). Porphyrin accumulation in mitochondria is mediated by 2-oxoglutarate carrier. J. Biol. Chem. 281: 31729-31735.
Kang, Y. and L. Chen. (2023). Structural basis for the binding of DNP and purine nucleotides onto UCP1. Nature 620: 226-231.
Kaplan, R.S. (2001). Structure and function of mitochondrial anion transport proteins. J. Membrane Biol. 179: 165-183.
Karch, J., M.J. Bround, H. Khalil, M.A. Sargent, N. Latchman, N. Terada, P.M. Peixoto, and J.D. Molkentin. (2019). Inhibition of mitochondrial permeability transition by deletion of the ANT family and CypD. Sci Adv 5: eaaw4597.
Kim, Y.H., G. Haidl, M. Schaefer, U. Egner, A. Mandal, and J.C. Herr. (2007). Compartmentalization of a unique ADP/ATP carrier protein SFEC (Sperm Flagellar Energy Carrier, AAC4) with glycolytic enzymes in the fibrous sheath of the human sperm flagellar principal piece. Dev Biol 302: 463-476.
Kirchberger, S., M. Leroch, M.A. Huynen, M. Wahl, H.E. Neuhaus, and J. Tjaden. (2007). Molecular and Biochemical Analysis of the Plastidic ADP-glucose Transporter (ZmBT1) from Zea mays. J. Biol. Chem. 282(31):22481-22491.
Klingenberg, M. (2008). The ADP and ATP transport in mitochondria and its carrier. Biochim. Biophys. Acta. 1778: 1978-2021.
Klingenberg, M. (2017). UCP1 - A sophisticated energy valve. Biochimie 134: 19-27.
Koch, J., M.H. Broeks, M. Gautschi, J. Jans, and A. Laemmle. (2024). Inborn errors of the malate aspartate shuttle - Update on patients and cellular models. Mol Genet Metab 142: 108520.
Koushi, M., Y. Aoyama, Y. Kamei, and R. Asakai. (2020). Bisindolylpyrrole triggers transient mitochondrial permeability transitions to cause apoptosis in a VDAC1/2 and cyclophilin D-dependent manner via the ANT-associated pore. Sci Rep 10: 16751.
Kreiter, J., A. Rupprecht, S. Škulj, Z. Brkljača, K. Žuna, D.G. Knyazev, S. Bardakji, M. Vazdar, and E.E. Pohl. (2021). ANT1 Activation and Inhibition Patterns Support the Fatty Acid Cycling Mechanism for Proton Transport. Int J Mol Sci 22:.
Krieger, M.R., M. Abrahamian, K.L. He, S. Atamdede, H. Hakimjavadi, M. Momcilovic, D. Ostrow, S.D. Maggo, Y.P. Tsang, X. Gai, G.F. Chanfreau, D.B. Shackelford, M.A. Teitell, and C.M. Koehler. (2024). Trafficking of mitochondrial double-stranded RNA from mitochondria to the cytosol. Life Sci Alliance 7:.
Kuan, J. and M.H. Saier, Jr. (1993). The mitochondrial carrier family of transport proteins: structural, functional and evolutionary relationships. Crit. Rev. Biochem. Mol. Biol. 28: 209-233.
Kucejova, B., L. Li, X. Wang, S. Giannattasio, and X.J. Chen. (2008). Pleiotropic effects of the yeast Sal1 and Aac2 carriers on mitochondrial function via an activity distinct from adenine nucleotide transport. Mol. Genet. Genomics 280: 25-39.
Kudo, N., R. Kouno, and Y. Shibayama. (2023). SLC25A40 facilitates anticancer drug resistance in human leukemia K562 cells. Biol Pharm Bull. [Epub: Ahead of Print]
Kunji, E.R. and A.J. Robinson. (2006). The conserved substrate binding site of mitochondrial carriers. Biochim. Biophys. Acta 1757: 1237-1248.
Kunji, E.R. and A.J. Robinson. (2010). Coupling of proton and substrate translocation in the transport cycle of mitochondrial carriers. Curr. Opin. Struct. Biol. 20: 440-447.
Kunji, E.R.S., V. Mavridou, M.S. King, C. Cimadamore-Werthein, S. Jaiquel Baron, S.A. Jones, A.C. King, R. Springett, D. Chand, S.M. Palmer, D. Lacabanne, S. Tavoulari, and J.J. Ruprecht. (2025). The peculiar properties of mitochondrial carriers of the SLC25 family. Biochem. J. 482:.
Lamarca, V., A. Sanz-Clemente, R. Pérez-Pé, M.J. Martínez-Lorenzo, N. Halaihel, P. Muniesa, and J.A. Carrodeguas. (2007). Two isoforms of PSAP/MTCH1 share two proapoptotic domains and multiple internal signals for import into the mitochondrial outer membrane. Am. J. Physiol. Cell Physiol. 293: C1347-1361.
Lawand, S., A.J. Dorne, D. Long, G. Coupland, R. Mache, and P. Carol. (2002). Arabidopsis A BOUT DE SOUFFLE, which is homologous with mammalian carnitine acyl carrier, is required for postembryonic growth in the light. Plant Cell 14: 2161-2173.
Lemattre, C., M. Imbert-Bouteille, V. Gatinois, P. Benit, E. Sanchez, T. Guignard, F. Tran Mau-Them, E. Haquet, F. Rivier, E. Carme, A. Roubertie, A. Boland, D. Lechner, V. Meyer, J. Thevenon, Y. Duffourd, J.B. Rivière, J.F. Deleuze, C. Wells, F. Molinari, P. Rustin, P. Blanchet, and D. Geneviève. (2019). Report on three additional patients and genotype-phenotype correlation in SLC25A22-related disorders group. Eur J Hum Genet 27: 1692-1700.